mmu-miR-183-5p
Mus musculus, DIANA-TarBase

Targets supported by HITS-CLIP (548):
1810030O07Rik, Abca1, Abcc3, Abr, Acvr2a, Adam15, Adgre1, Adgrl2, Aff4, Ago2, Ahnak, Ak2, Akap13, Alg14, Amdhd2, Angptl2, Ank, Ankfy1, Ankhd1, Ankle2, Ankrd11, Ankrd17, Ankrd28, Anxa5, Aopep,
Ap3d1, Apbb2, Apoe, App, Arap1, Arhgap5, Armc8, Arpc1b, Asb8, Asph, Aste1, Asxl2, Atp13a3, Atp1b3, Atp6v0b, Atp6v1b2, Atp8b4, Atrx, Atxn2l, B4galt6, Bag6, Baz1b, Bbs9, Bbx, BC031181,
Bcl2, Bcl2l1, Birc6, Bltp1, Bltp2, Bpnt2, Brf1, Btg2, Bub1, C3ar1, C9orf72, Cacna1a, Cacul1, Calm3, Canx, Cap1, Capg, Capn15, Caprin1, Capza2, Cbl, Ccar1, Ccdc50, Ccnl2, Cd164,
Cd180, Cd274, Cd300lb, Cd44, Cd47, Cd84, Cdc16, Cdc27, Cdk13, Cdk6, Cebpa, Cep15, Cep170, Cep43, Cers6, Cflar, Champ1, Chd4, Chfr, Chm, Chpf2, Cic, Clic1, Clint1, Cln8,
Clp1, Cmtm3, Cmtr1, Cnih4, Cnot6, Cntrl, Colgalt1, Copa, Coxfa4, Cpsf6, Crebbp, Crk, Crnkl1, Csf1r, Csf2rb2, Ctnnb1, Ctr9, Cux1, Cxcl10, Cxcr4, Cyba, Cyfip1, Cyrib, Dazap2, Dcp2,
Dda1, Ddb1, Ddx3x, Dennd1b, Dgkd, Dgkh, Dhx36, Dicer1, Dido1, Dmxl1, Dnajb11, Dnajb14, Dnajc13, Dnajc7, Dock10, Dock11, Dock4, Dync1h1, Ecpas, Edrf1, Eef2, Eif4e2, Eif4ebp2, Eif4g1, Eif5b,
Elf2, Elk3, Elmo1, Eml4, Ensa, Erg28, Ergic2, Etnk1, Etv3, Evi2, Evl, Ewsr1, Exoc6b, Fam120a, Fam8a1, Fat3, Fbxo7, Fcho2, Fen1, Fgd3, Fmr1, Fndc3a, Fndc3b, Fos, Foxo1,
Frmd4b, Fryl, Furin, Fyn, Galnt7, Gan, Garre1, Gas7, Gdi2, Ginm1, Git1, Glg1, Glul, Gm20431, Gm49368, Gna11, Gnai2, Gnb1, Golt1b, Gpnmb, Gsk3b, Gtf2h1, H3f3b, Helz, Hipk2,
Hmga2, Hmox1, Hnrnpd, Hnrnpu, Hnrnpul2, Hs2st1, Hsp90b1, Hspa9, Huwe1, Hyal2, Iffo2, Ifi30, Ifnar1, Igf1, Iigp1, Il7r, Inpp5d, Iqgap1, Iqsec1, Itch, Itgav, Itgb1, Itgb7, Itsn1, Iws1,
Jade2, Jarid2, Kat6a, Kbtbd11, Kcnj2, Kdm5c, Kif16b, Kif1b, Kif2a, Kmt2a, Kmt2d, Kpnb1, Krr1, Laptm5, Lcp1, Leprotl1, Lman1, Lmnb1, Lpar6, Lpcat2, Lpl, Lrp1, Lrp6, Lrrc8a, Lrrc8c,
Luzp1, Macf1, Macir, Map4k3, Map7d1, Mapk1ip1, Mapk1ip1l, Marchf6, Mat2a, Mbnl1, Mcc, Mcm6, Mdfic, Med1, Med13, Mef2a, Mga, Mib1, Mier3, Mif, Mkln1, Mob1b, Mob4, Mphosph6, Mpp1,
Mrc1, Msmo1, Msn, Mtap, Mtcl2, Mtdh, Mtf1, Mthfr, Mtmr2, Mtmr6, Mtss1, Mydgf, Mylip, Myo7a, Naa30, Naa60, Nabp1, Nckap1l, Ncoa3, Nfe2l1, Nfx1, Nfxl1, Niban2, Nipbl, Nisch,
Nop14, Nptn, Nr3c1, Nrip1, Nrp2, Nsd1, Nsd2, Nt5c2, Ntaq1, Nuak2, Nudt4, Nup153, Nup50, Nup54, Nup88, Oat, Ogt, Osbpl8, Pabpc1, Pan3, Pbdc1, Pbrm1, Pcdh7, Pdxk, Pea15a,
Pgap1, Pggt1b, Phactr4, Phc3, Picalm, Pik3c2a, Pip4p2, Pkm, Pkn1, Plbd2, Plec, Plekhm2, Plekhm3, Plk3, Pnisr, Pold3, Pom121, Por, Ppib, Ppp1ca, Ppp1cb, Ppp2ca, Ppp2r2a, Prep, Prex1,
Prkaa1, Prpf19, Psd3, Psen2, Psma7, Psmd12, Psme4, Ptbp1, Ptcd2, Ptchd1, Ptdss1, Ptpn12, Ptpn9, Ptprc, Pum2, Qki, Qser1, Rab21, Rab43, Rab7b, Ralgapa2, Ralgapb, Ralgds, Rap1b, Rapgef2,
Rars1, Rasgef1b, Rasgrp1, Rb1cc1, Rbm42, Rbm7, Rbmx, Rc3h1, Rc3h2, Reep3, Reep5, Rev1, Rgs2, Rhob, Rhog, Riok3, Rnf13, Rnf139, Rnf146, Rnf149, Rnf213, Rnf31, Rnf44, Rora, Rpe,
Rps6ka1, Rraga, Rrbp1, Rreb1, Rrm2b, Rsbn1, Rtn4, Runx1, Sc5d, Scamp1, Sec23b, Sephs2, Septin11, Sestd1, Setd1a, Setd1b, Setd2, Sgms1, Sh2b3, Sh3bp2, Sike1, Simc1, Slamf7, Slc11a1, Slc17a5,
Slc23a2, Slc27a1, Slc35e2, Slc39a13, Slc41a2, Slc4a7, Slc5a3, Slc6a8, Slc71a2, Smarcad1, Smc3, Smchd1, Smg1, Smyd3, Snx13, Socs4, Son, Sp1, Sp100, Spg11, Spopl, Spred1, Sptan1, Srpk1, Srrm2,
Srsf1, Ss18, St8sia4, Stard7, Stard9, Stat1, Stk11ip, Stk38l, Supt6, Swap70, Syngr1, Tab2, Tagln2, Taok1, Taok2, Tbc1d15, Tbp, Tdrd7, Tent4a, Tes, Tet2, Tex10, Tfam, Tfe3, Tgfbr1,
Tiparp, Tkt, Tln1, Tm9sf2, Tm9sf3, Tmem106b, Tmem168, Tmem170b, Tmem38b, Tnf, Tnpo1, Tnrc6a, Tnrc6b, Tnrc6c, Tns3, Tpr, Traf6, Trib1, Trim35, Trnt1, Trp53inp1, Trpm7, Ttll4, Tubb5, Tubgcp3,
Tulp4, Twf1, Txnip, Uba5, Ubash3b, Ube2d3, Ube2n, Ube4a, Ubp1, Ubr3, Ubr4, Uchl5, Uckl1, Ugcg, Ugdh, Uggt1, Usp25, Usp31, Usp34, Usp4, Utp6, Vapb, Vdac2, Vps13d, Vwa5a,
Wdfy3, Wdfy4, Wdr26, Wdr48, Xpr1, Yod1, Ythdf3, Zbed6, Zbtb20, Zbtb34, Zc3hav1, Zfhx3, Zfp318, Zfp638, Zfp654, Zfp710, Zfp738, Zfp87, Zmynd19, Znfx1, Zranb3, Zscan29, Zzef1

Targets supported by Luciferase Reporter Assay (1):
Zfpm2

Targets supported by qCLASH (1):
Gng5
